OTUB1: innate immunity interactions
Curated in InnateDB. Organism: Homo sapiens.

- NMRAL1 physically associates with OTUB1 (physical association). anti tag coimmunoprecipitation, epithelial cell, embryonic kidney cell line, PMID 24763515
- RNF2 (RING1B) physically associates with OTUB1 (physical association). coimmunoprecipitation, epithelial cell, prostate gland, PMID 24457600